Pathway: L-methionine biosynthesis via salvage pathway
Organism: Populus trichocarpa (Western balsam poplar) (Populus balsamifera subsp. trichocarpa)

Class: Amino-acid biosynthesis

Sub-pathway: L-methionine from S-methyl-5-thio-alpha-D-ribose 1-phosphate
Step 1 of 6: Methylthioribose-1-phosphate isomerase, gene POPTRDRAFT_832064, UniProt B9HCR2, EC 5.3.1.23
  5-(methylsulfanyl)-alpha-D-ribose 1-phosphate = 5-(methylsulfanyl)-D-ribulose 1-phosphate [RHEA:19989]
  Location: Cytoplasm. Nucleus
  Evidence for the pathway: by sequence model
Step 2 of 6: Probable bifunctional methylthioribulose-1-phosphate dehydratase/enolase-phosphatase E1, gene POPTR_0001s40980g, UniProt B9N1F9, EC 4.2.1.109, 3.1.3.77
  5-(methylsulfanyl)-D-ribulose 1-phosphate = 5-methylsulfanyl-2,3-dioxopentyl phosphate + H2O [RHEA:15549]
  5-methylsulfanyl-2,3-dioxopentyl phosphate + H2O = 1,2-dihydroxy-5-(methylsulfanyl)pent-1-en-3-one + phosphate [RHEA:21700]
  Cofactors: Zn(2+), Mg(2+)
  Evidence for the pathway: by sequence model
Step 3 of 6: Probable bifunctional methylthioribulose-1-phosphate dehydratase/enolase-phosphatase E1, gene POPTR_0001s40980g, UniProt B9N1F9, EC 4.2.1.109, 3.1.3.77
  5-(methylsulfanyl)-D-ribulose 1-phosphate = 5-methylsulfanyl-2,3-dioxopentyl phosphate + H2O [RHEA:15549]
  5-methylsulfanyl-2,3-dioxopentyl phosphate + H2O = 1,2-dihydroxy-5-(methylsulfanyl)pent-1-en-3-one + phosphate [RHEA:21700]
  Cofactors: Zn(2+), Mg(2+)
  Evidence for the pathway: by sequence model
Step 4 of 6: Probable bifunctional methylthioribulose-1-phosphate dehydratase/enolase-phosphatase E1, gene POPTR_0001s40980g, UniProt B9N1F9, EC 4.2.1.109, 3.1.3.77
  5-(methylsulfanyl)-D-ribulose 1-phosphate = 5-methylsulfanyl-2,3-dioxopentyl phosphate + H2O [RHEA:15549]
  5-methylsulfanyl-2,3-dioxopentyl phosphate + H2O = 1,2-dihydroxy-5-(methylsulfanyl)pent-1-en-3-one + phosphate [RHEA:21700]
  Cofactors: Zn(2+), Mg(2+)
  Evidence for the pathway: by sequence model
